The eukaryotic cell cycle is regulated by a complicated chemical reaction network. Although many deterministic models have been proposed, stochastic models are desired to capture noise in the cell resulting from low numbers of critical species. However, converting a deterministic model into one that accurately captures stochastic effects can result in a complex model that is hard to build and expensive to simulate. In this paper, we first apply a hybrid (mixed deterministic and stochastic) simulation method to such a stochastic model. With proper partitioning of reactions between deterministic and stochastic simulation methods, the hybrid method generates the same primary characteristics and the same level of noise as Gillespie's stochastic simulation algorithm, but with better efficiency. By studying the results generated by various partitionings of reactions, we developed a new strategy for hybrid stochastic modeling of the cell cycle. The new approach is not limited to using mass-action rate laws. Numerical experiments demonstrate that our approach is consistent with characteristics of noisy cell cycle progression, and yields cell cycle statistics in accord with experimental observations
Publication: Hybrid modeling and simulation of stochastic effects on progression through the eukaryotic cell cycle. | Liu Z, Pu Y, Li F, Shaffer CA, Hoops S, Tyson JJ, Cao Y | The Journal of chemical physics , 1/ 2012 , Volume 136 , Issue 3 , pages: 034105 , PubMed ID: 22280742 | Department of Computer Science, Virginia Tech, Blacksburg, Virginia 24061, USA. [e-mail removed] | The eukaryotic cell cycle is regulated by a complicated chemical reaction network. Although many deterministic models have been proposed, stochastic models are desired to capture noise in the cell resulting from low numbers of critical species. However, converting a deterministic model into one that accurately captures stochastic effects can result in a complex model that is hard to build and expensive to simulate. In this paper, we first apply a hybrid (mixed deterministic and stochastic) simulation method to such a stochastic model. With proper partitioning of reactions between deterministic and stochastic simulation methods, the hybrid method generates the same primary characteristics and the same level of noise as Gillespie's stochastic simulation algorithm, but with better efficiency. By studying the results generated by various partitionings of reactions, we developed a new strategy for hybrid stochastic modeling of the cell cycle. The new approach is not limited to using mass-action rate laws. Numerical experiments demonstrate that our approach is consistent with characteristics of noisy cell cycle progression, and yields cell cycle statistics in accord with experimental observations.

Format: SBML (L2V4)

Annotations: isDerivedFrom (6 statements); hasProperty (3 statements); occursIn (1 statement); isDescribedBy (2 statements); Mathematical Modelling Ontology; Ordinary differential equation model; NCIt Eukaryotic Cell; Gene Ontology cell cycle; Mathematical Modelling Ontology stochastic differential equation model; 19246388; NCIt Eukaryotic Cell; Gene Ontology cell cycle; Mathematical Modelling Ontology stochastic differential equation model; 19246388; hasProperty (3 statements); Mathematical Modelling Ontology; Ordinary differential equation model; NCIt Cyclin; Gene Ontology cell cycle; NCIt Cyclin; Gene Ontology cell cycle; occursIn (1 statement); isDescribedBy (2 statements)

This describes Liu2012-Hybrid modeling and simulation of stochastic effects on progression through the eukaryotic cell cycle. (BioModels MODEL2004140002).